MNXR133983: reaction in the MetaNetX namespace

Reaction: succinyl-CoA + D-glutamine = N-Succinyl-D-glutamine + CoA
Not balanced or not checked.
Compounds:
- succinyl-CoA (MNXM1104774; chebi:57292), C25H35N7O19P3S, charge -5, SMILES CC(C)(COP(=O)([O-])OP(=O)([O-])OC[C@H]1O[C@@H](N2C=NC3=C2N=CN=C3N)[C@H](O)[C@@H]1OP(=O)([O-])[O-])[C@@H](O)C(=O)NCCC(=O)NCCSC(=O)CCC(=O)[O-]
- D-glutamine (MNXM1819; chebi:58000), C5H10N2O3, charge 0, SMILES NC(=O)CC[C@@H]([NH3+])C(=O)[O-]
- N-Succinyl-D-glutamine (MNXM164966; sabiorkM:24568)
- CoA (MNXM727276; chebi:57287), C21H32N7O16P3S, charge -4, SMILES CC(C)(COP(=O)([O-])OP(=O)([O-])OC[C@H]1O[C@@H](N2C=NC3=C2N=CN=C3N)[C@H](O)[C@@H]1OP(=O)([O-])[O-])[C@@H](O)C(=O)NCCC(=O)NCCS
EC numbers: 2.3.1

The same reaction in each source database:
- SABIO-RK 9771: Succinyl-CoA + D-Glutamine = Coenzyme A + N-Succinyl-D-glutamine
